SynGO synapse annotation of Oprm1
GO-CAM causal activity model. Organism: Rattus norvegicus.
Rationale: The paper characterizes the sub cellular localization of both mu-type and delta-type opioid receptors using immuogold-silver and peroxidase labelling. Figure 1 is a quantification of the labelled profiles, sowing a significant labeling at the presynaptic terminal. Figure 2 presents a quantification, showing that in labelled terminals, a large proportion of mu-tpye immunolabeling is at the membrane, but not in the active zone region. Figure 5c,d show two profiles of axons with mu-type immunoreactivity. Figure 6 is a scheme illustrating the main sub cellular localization of the receptors.. Experimental description: 'Seven adult male Sprague Dawley rats (250-350 gm; Taconic, Germantown, NY) were anesthetized with sodium pentobarbital (100 mg/kg, i.p.).'

Annotated activities:
1. activity of Oprm1 [PMID 11312309]
   occurs in: presynaptic membrane (part of striatum) [PMID 11312309]

Gene products: Oprm1